DAL3 (SGD:S000001471)
Organism: Saccharomyces cerevisiae S288C
Type: Gene Ontology causal activity model

Annotated activities:
- DAL3 acts in allantoin catabolic process [curator inference: PMID 3915539]
- DAL3 has ureidoglycolate lyase activity [mutant phenotype: PMID 3915539]
Other statements:
- DAL3 (located in membrane) [sequence similarity: PMID 1776360]